Structural characterization of human RPA70N association with DNA damage response proteins.
Source: Biofactoid, through Pathway Commons. Organism: Homo sapiens.
These relations were computed from reaction records, so a cited paper may support only one of the underlying steps.

Binary relations derived from the pathway's reactions:
ATRIP interacts with RPA1 [PMID 12791985, 15743907, 16407120, 17526493, 18936170, 21859891 and 9 more].
BLM interacts with RPA1 [PMID 2159011, 10825162, 11950880, 12181313, 12724401, 15775963 and 8 more].
ETAA1 interacts with RPA1 [PMID 27601467, 27723720, 32528060].
HELB interacts with RPA1 [PMID 12181327, 24126761, 27723720].
MRE11 interacts with RPA1 [PMID 18936170, 19586055, 24332808, 30179224].
RAD9A interacts with RPA1 [PMID 15897895, 18936170].
RMI1 interacts with RPA1 [PMID 15775963, 24126761, 24332808, 35831314].
RPA1 interacts with WRN [PMID 2159011, 10373438, 14499497, 15735006, 15965237, 24126761 and 4 more].

Genes (9): ATRIP, BLM, ETAA1, HELB, MRE11, RAD9A, RMI1, RPA1, WRN